Reduced, Luteinizing hormone (LH), plasma leads to Reduced, Maturation inducing steroid, plasma
Key event relationship 692, AOP-Wiki
Upstream event: Reduced, Luteinizing hormone (LH), plasma
Downstream event: Reduced, Maturation inducing steroid, plasma

Part of:
- Cyclooxygenase inhibition leading to reproductive dysfunction via interference with meiotic prophase I /metaphase I transition (AOP 102)
- Cyclooxygenase inhibition leading to reproductive dysfunction via interference with spindle assembly checkpoint (AOP 103)